Drug: Valrocemide (USAN/INN)
KEGG drug D02718
Also called: Valproyl glycinamide

Properties:
  Formula: C10H20N2O2
  Exact mass: 200.1525
  Mol weight: 200.28

Efficacy:
  Anticonvulsant, Antiepileptic

Class:
  Neuropsychiatric agent
  DG03199  Antiepileptic agent
  DG02035  Fatty acid antiepileptic

Classification:
  Drug groups > Neuropsychiatric agent > DG03199  Antiepileptic agent > DG02035  Fatty acid antiepileptic

Comment:
  Fatty acid derivative

Cross-references:
  CAS: 92262-58-3
  PubChem: 17396885
  LigandBox: D02718
  J-GLOBAL: J658.572H
